Allume
KEGG drug D12045

Properties:
* Component: Alum, potassium

Efficacy:
* Antidiarrheal, Hemostatic

Classification:
* Traditional Chinese Medicine in Japan > Crude drugs > Drugs for external use > Drugs for external use
* Crude drugs > Others > Minerals

Comment:
* Alunite crystal

Cross-references:
* PubChem: 497620458
